A KEGG ortholog group

This ortholog is N-acylmannosamine 1-dehydrogenase.
KEGG ortholog K29068
EC: 1.1.1.233
